MNXR175629: peptidylglycine 2-hydroxylase

Reaction: L-dehydroascorbic acid (MNXM1108062) + alpha-hydroxyglycino group (MNXM728973) + H2O (WATER) = Protein-Glycines (MNXM680852) + L-ascorbate (MNXM727871) + O2 (MNXM735438)
Not balanced or not checked.
Compounds:
- L-dehydroascorbic acid (MNXM1108062; chebi:27956), C6H6O6, charge 0, SMILES O=C1O[C@H]([C@@H](O)CO)C(=O)C1=O
- alpha-hydroxyglycino group (MNXM728973; chebi:85203), C2H4NO3*, charge 0, SMILES [*]NC(O)C(=O)O
- H2O (WATER; mnx:WATER), H2O, charge 0, SMILES [H]O[H]
- Protein-Glycines (MNXM680852; seedM:cpd27933), C2H4NO*2, charge 1, SMILES [*][NH2+]CC([*])=O
- L-ascorbate (MNXM727871; chebi:38290), C6H7O6, charge -1, SMILES O=C1O[C@H]([C@@H](O)CO)C([O-])=C1O
- O2 (MNXM735438; chebi:15379), O2, charge 0, SMILES O=O
EC numbers: 1.14.17.3 (peptidylglycine monooxygenase)

The same reaction in each source database:
- ModelSEED rxn20516 (peptidylglycine 2-hydroxylase; PAM; PAM-A; PAM-B; PEPTIDYLGLYCINE-MONOOXYGENASE-RXN.c; peptide alpha-amidating enzyme; peptide alpha-amide synthase; peptide-alpha-amide synthetase; peptidyl alpha-amidating enzyme; peptidylglycine alpha-amidating monooxygenase; peptidylglycine alpha-hydroxylase; peptidylglycine monooxygenase; peptidylglycine,ascorbate:oxygen oxidoreductase (2-hydroxylating); synthase, peptide alpha-amide): O2 + L-Ascorbate + Protein-Glycines = H2O + Dehydroascorbate + CPD-8528
